One subsystem of OptFlux repository model iMH805_775, a genome-scale metabolic model of Saccharomyces cerevisiae: 2 reactions.

1. malate synthase, EC 2.3.3.9
   Acetyl-CoA + Glyoxylate + H2O <-> CoA + H+ + L-Malate  (cytoplasm)

2. malate synthase, EC 2.3.3.9
   Acetyl-CoA + Glyoxylate + H2O <-> CoA + H+ + L-Malate  (cytoplasm)

Subsystem: Anaplerotic Reactions